Ran (MGI:MGI:1333112)
GO-CAM causal activity model. Organism: Mus musculus.

Annotated activities:
- Ran acts causally upstream of or within protein-containing complex localization [mutant phenotype: PMID 21874009]
- Ran acts causally upstream of or within protein import into nucleus [direct assay: PMID 15689618]
- Ran acts causally upstream of or within actin cytoskeleton organization (occurs in oocyte) [mutant phenotype: PMID 21874009]
- Ran acts causally upstream of or within intracellular protein localization (primary input Wasl) [mutant phenotype: PMID 21874009]
- Ran has protein binding; input Ipo5 [physical interaction: PMID 11809816]
- Ran has protein binding; input Kpnb1 [physical interaction: PMID 11809816]
Other statements:
- Ran (located in cytoplasm (part of megakaryocyte)) [direct assay: PMID 18347012]
- Ran (located in nucleus (part of megakaryocyte)) [direct assay: PMID 18347012]